FANCE: innate immunity interactions
Curated in InnateDB. Organism: Homo sapiens.

VDR physically associates with FANCE gene (physical association; FANCE DNA). chromatin immunoprecipitation assay, monocyte, peripheral blood, PMID 24185200